MNXR111292: naphthalene disulfonate 1,2-dioxygenase

Reaction: naphthalene-2-sulfonate (MNXM12428) + O2 (MNXM735438) = sulfite (MNXM726339) + naphthalene-1,2-diol (MNXM842)
Not balanced or not checked.
Compounds:
- naphthalene-2-sulfonate (MNXM12428; chebi:25476), C10H7O3S, charge -1, SMILES O=S(=O)([O-])C1=CC=C2C=CC=CC2=C1
- O2 (MNXM735438; chebi:15379), O2, charge 0, SMILES O=O
- sulfite (MNXM726339; chebi:17359), O3S, charge -2, SMILES O=S([O-])[O-]
- naphthalene-1,2-diol (MNXM842; chebi:17435), C10H8O2, charge 0, SMILES OC1=C(O)C2=CC=CC=C2C=C1
EC numbers: 1.14.99.-

The same reaction in each source database:
- KEGG R07699 (naphthalene disulfonate 1,2-dioxygenase): 2-Naphthalenesulfonic acid + Oxygen <=> Naphthalene-1,2-diol + Sulfite
- ModelSEED rxn07513 (naphthalene disulfonate 1,2-dioxygenase; R07699): O2 + 2 H+ + Naphthalene-2-sulfonate = Sulfite + 1,2-Naphthalenediol
